Gliflumide (USAN)
KEGG drug D02431

## Properties
- Formula: C25H29FN4O4S
- Exact mass: 500.1894
- Mol weight: 500.59

## Efficacy
- Antidiabetic, Hypoglycemic

## Cross-references
- CAS: 35253-24-8
- PubChem: 7849489
- LigandBox: D02431
